Subunit: IGHM
Organism: Homo sapiens

Complexes listed under this subunit:
1. IGHM x2 [PDB; PDB:7qdo]
2. IGHM, Q6PJF2 [PDB; PDB:2agj]
3. FCMR x2, IGHM x4 [PDB; PDB:8bpg]
4. IGHM x2, CD79A, CD79B [PDB; PDB:7xt6, PDB:7wsp]
5. IGHM-VPREB1-IGLL1 complex: IGHM, VPREB1, IGLL1 [CORUM; PMID 11564802]
6. IgM - Ig lambda 1 immunoglobulin complex, constant regions: IGHM x2, IGLC1 x2 [ComplexPortal; PMID 14755292, 20176268]
7. IgM - Ig lambda 7 immunoglobulin complex, constant regions: IGLC7 x2, IGHM x2 [ComplexPortal; PMID 14755292, 20176268]
8. IgM - Ig lambda 6 immunoglobulin complex, constant regions: IGHM x2, IGLC6 x2 [ComplexPortal; PMID 14755292, 20176268]